MNXR110317: dihydroceramide,ferrocytochrome b5:oxygen oxidoreductase (4,5-dehydrogenating)

Reaction: N-Acylsphingosine + 2 Ferricytochrome b5 + 2 H2O = Dihydroceramide + 2 Ferrocytochrome b5 + O2
Not balanced or not checked.
Compounds:
- N-Acylsphingosine (MNXM1105908; keggC:C00195), C19H36NO3*, charge 0, SMILES [*]C(=O)N[C@@H](CO)[C@H](O)/C=C/CCCCCCCCCCCCC
- Ferricytochrome b5 (MNXM726598; keggC:C00996)
- H2O (WATER; mnx:WATER), H2O, charge 0, SMILES [H]O[H]
- Dihydroceramide (MNXM1108387; keggC:C12126), C19H38NO3*, charge 0, SMILES [*]C(=O)N[C@@H](CO)[C@H](O)CCCCCCCCCCCCCCC
- Ferrocytochrome b5 (MNXM726616; keggC:C00999)
- O2 (MNXM735438; chebi:15379), O2, charge 0, SMILES O=O
EC numbers: 1.14.19.17 (sphingolipid 4-desaturase)

The same reaction in each source database:
- KEGG R06519 (dihydroceramide,ferrocytochrome b5:oxygen oxidoreductase (4,5-dehydrogenating)): Dihydroceramide + 2 Ferrocytochrome b5 + Oxygen + 2 H+ <=> N-Acylsphingosine + 2 Ferricytochrome b5 + 2 H2O
